7-isopropyl-4-methyloxepan-2-ones (cpd22210) in ModelSEED biochemistry

formula C10H18O2, charge 0, mass 170.0; SMILES CC1CCC(C(C)C)OC(=O)C1; InChIKey GGAXPLCKKANQED-UHFFFAOYSA-N

Synonyms: a 7-isopropyl-4-methyl-2-oxo-oxepanon; a 7-isopropyl-4-methyloxepan-2-one

MetaCyc 7-isopropyl-4-methyloxepan-2-ones

Formed in:
- NADPH + O2 + H+ + Menthones => H2O + NADP + 7-isopropyl-4-methyloxepan-2-ones (rxn25571, EC 1.14.13.105)
Consumed in:
- H2O + 7-isopropyl-4-methyloxepan-2-ones => H+ + 6-Hydroxy-37-dimethyloctanoate (rxn25959, EC 3.1.1.83)